MNXR181210: alcohol dehydrogenase [NAD(P)+]

Reaction: H(+) (MNXM1) + NADPH (MNXM738702) + Phellandral (MNXM74856) = NADP(+) (MNXM5) + (1R,2S,4R)-borneol (MNXM733357)
Mass and charge balanced.
Compounds:
- H(+) (MNXM1; mnx:PROTON), H, charge 1, SMILES [H+]
- NADPH (MNXM738702; chebi:57783), C21H26N7O17P3, charge -4, SMILES NC(=O)C1=CN([C@@H]2O[C@H](COP(=O)([O-])OP(=O)([O-])OC[C@H]3O[C@@H](N4C=NC5=C4N=CN=C5N)[C@H](OP(=O)([O-])[O-])[C@@H]3O)[C@@H](O)[C@H]2O)C=CC1
- Phellandral (MNXM74856; chebi:167401), C10H16O, charge 0, SMILES CC(C)C1CC=C(C=O)CC1
- NADP(+) (MNXM5; chebi:58349), C21H25N7O17P3, charge -3, SMILES NC(=O)C1=CC=C[N+]([C@@H]2O[C@H](COP(=O)([O-])OP(=O)([O-])OC[C@H]3O[C@@H](N4C=NC5=C4N=CN=C5N)[C@H](OP(=O)([O-])[O-])[C@@H]3O)[C@@H](O)[C@H]2O)=C1
- (1R,2S,4R)-borneol (MNXM733357; chebi:15393), C10H18O, charge 0, SMILES CC1(C)[C@@H]2CC[C@@]1(C)[C@@H](O)C2
EC numbers: 1.1.1.71 (alcohol dehydrogenase [NAD(P)(+)])

The same reaction in each source database:
- ModelSEED rxn35874 (alcohol dehydrogenase [NAD(P)+]; ALCOHOL-DEHYDROGENASE-NADP+-RXN.c.metaexp.CPD-12467_CPD-1903_NADP_NADPH; alcohol dehydrogenase [NAD(P)]; alcohol:NAD(P)+ oxidoreductase; aldehyde reductase (NADPH/NADH); retinal reductase): NADP + d-Borneol = NADPH + H+ + 4-isopropylcyclohexenecarbaldehyde
